Pathway figure: Innate immune mechanisms in SLE
Paper: Emerging areas for therapeutic discovery in SLE. Naomi I. Maria, et al. Curr Opin Immunol. 2018 Dec;55:1-8. PMC6800568, F1
Text mining of the figure suggests these Homo sapiens genes: CXCL10, IL1B, DNASE1L3, CGAS, TLR9, TLR7, TREX1, MYD88, IRAK4

Caption: 1A. An intact pathway for safe recognition and digestion of dead cells by macrophages includes a functional sensing mechanism, upregulation of scavenger receptors and activation of an alternative autophagy pathway called lysosome activated phagocytosis (LAP) that recruits part of the autophagy machinery, including LC3, to single membrane phagosomes and induces the release of regulatory cytokines such as IL-10 and TGFβ. Absence of LAP, but not of canonical autophagy in macrophages results in inefficient clearance of phagosomal material and release of inflammatory cytokines; this is associated with a mild spontaneous form of SLE in mouse models [].1B. Extracellular particles containing nucleic acids within immune complexes, microparticles, biofilms and neutrophil NETs are internalized, often via receptor mediated phagocytosis, and encounter endosomal Toll like receptors, TLRs 7, 8 and 9 within phagosomes. These TLRs use the adaptor molecular MyD88 and induce either inflammatory cytokines or Type 1 interferons. Absence of MyD88, IRAK4 and IRF5 all prevent SLE in mouse models. A role for DNAse1L3 in clearance of DNA associated with extracellular microparticles has recently been described [].1C. Intracellular nucleic acids engage a different set of sensors. The intracellular DNAse Trex1 clears cytoplasmic DNA; complete deficiency causes an interferonopathy called Aicardi-Goutieres syndrome. Cyclic GMP-AMP synthase (cGAS) catabolizes the formation of the cyclic dinucleotide cGAMP from excess digested cytoplasmic DNA. cGAMP binds to and activates the stimulator of IFN genes (STING), located in the endoplasmic reticulum, resulting in phosphorylation of NFκB and IRFs and the production of inflammatory cytokines. Similarly, cytoplasmic RNA sensors, RIG-I and MDA5 bind to MAVS, a mitochondrial membrane protein that similarly phosphorylates NFκB and IRFs to induce inflammatory cytokines needed for the anti-viral response. An immunogenic role has been defined for oxidized mitochondrial DNA released from activated neutrophils that do not perform mitophagy efficiently. Both TLR9 and STING have been implicated in recognition of neutrophil derived oxidized mitochondrial DNA [,]. Mitochondrial DNA released into the cytoplasm during apoptosis may also trigger the activation of cGAS.
